alpha-pinene (part 16 of 25)
Homo sapiens, Comparative Toxicogenomics Database, MeSH C005451

- [Acrolein co-treated with methacrylaldehyde co-treated with alpha-pinene co-treated with Ozone] results in decreased expression of PEX26 mRNA (PMID 32699268)
- [Air Pollutants results in increased abundance of [Acrolein co-treated with methacrylaldehyde co-treated with alpha-pinene co-treated with Ozone]] which results in decreased expression of PEX26 mRNA (PMID 32699268)
- [Acrolein co-treated with methacrylaldehyde co-treated with alpha-pinene co-treated with Ozone] results in increased oxidation of PFDN1 mRNA (PMID 32699268)
- [Air Pollutants results in increased abundance of [Acrolein co-treated with methacrylaldehyde co-treated with alpha-pinene co-treated with Ozone]] which results in increased oxidation of PFDN1 mRNA (PMID 32699268)
- [Acrolein co-treated with methacrylaldehyde co-treated with alpha-pinene co-treated with Ozone] results in decreased expression of PFKFB3 mRNA (PMID 32699268)
- [Air Pollutants results in increased abundance of [Acrolein co-treated with methacrylaldehyde co-treated with alpha-pinene co-treated with Ozone]] which results in decreased expression of PFKFB3 mRNA (PMID 32699268)
- [Acrolein co-treated with methacrylaldehyde co-treated with alpha-pinene co-treated with Ozone] results in increased oxidation of PFKM mRNA (PMID 32699268)
- [Air Pollutants results in increased abundance of [Acrolein co-treated with methacrylaldehyde co-treated with alpha-pinene co-treated with Ozone]] which results in increased oxidation of PFKM mRNA (PMID 32699268)
- [Acrolein co-treated with methacrylaldehyde co-treated with alpha-pinene co-treated with Ozone] results in increased oxidation of PGAP3 mRNA (PMID 32699268)
- [Air Pollutants results in increased abundance of [Acrolein co-treated with methacrylaldehyde co-treated with alpha-pinene co-treated with Ozone]] which results in increased oxidation of PGAP3 mRNA (PMID 32699268)
- [Acrolein co-treated with methacrylaldehyde co-treated with alpha-pinene co-treated with Ozone] results in increased oxidation of PHB2 mRNA (PMID 32699268)
- [Air Pollutants results in increased abundance of [Acrolein co-treated with methacrylaldehyde co-treated with alpha-pinene co-treated with Ozone]] which results in increased oxidation of PHB2 mRNA (PMID 32699268)
- [Acrolein co-treated with methacrylaldehyde co-treated with alpha-pinene co-treated with Ozone] results in decreased expression of and results in increased oxidation of PHF11 mRNA (PMID 32699268)
- [Air Pollutants results in increased abundance of [Acrolein co-treated with methacrylaldehyde co-treated with alpha-pinene co-treated with Ozone]] which results in decreased expression of and results in increased oxidation of PHF11 mRNA (PMID 32699268)
- [Acrolein co-treated with methacrylaldehyde co-treated with alpha-pinene co-treated with Ozone] results in decreased expression of PHF14 mRNA (PMID 32699268)
- [Air Pollutants results in increased abundance of [Acrolein co-treated with methacrylaldehyde co-treated with alpha-pinene co-treated with Ozone]] which results in decreased expression of PHF14 mRNA (PMID 32699268)
- [Acrolein co-treated with methacrylaldehyde co-treated with alpha-pinene co-treated with Ozone] results in increased oxidation of PHF19 mRNA (PMID 32699268)
- [Air Pollutants results in increased abundance of [Acrolein co-treated with methacrylaldehyde co-treated with alpha-pinene co-treated with Ozone]] which results in increased oxidation of PHF19 mRNA (PMID 32699268)
- [Acrolein co-treated with methacrylaldehyde co-treated with alpha-pinene co-treated with Ozone] results in increased oxidation of PHGDH mRNA (PMID 32699268)
- [Air Pollutants results in increased abundance of [Acrolein co-treated with methacrylaldehyde co-treated with alpha-pinene co-treated with Ozone]] which results in increased oxidation of PHGDH mRNA (PMID 32699268)
- [Acrolein co-treated with methacrylaldehyde co-treated with alpha-pinene co-treated with Ozone] results in decreased expression of PHKA1 mRNA (PMID 32699268)
- [Air Pollutants results in increased abundance of [Acrolein co-treated with methacrylaldehyde co-treated with alpha-pinene co-treated with Ozone]] which results in decreased expression of PHKA1 mRNA (PMID 32699268)
- [Acrolein co-treated with methacrylaldehyde co-treated with alpha-pinene co-treated with Ozone] results in increased expression of PHLDB1 mRNA (PMID 32699268)
- [Air Pollutants results in increased abundance of [Acrolein co-treated with methacrylaldehyde co-treated with alpha-pinene co-treated with Ozone]] which results in increased expression of PHLDB1 mRNA (PMID 32699268)
- [Acrolein co-treated with methacrylaldehyde co-treated with alpha-pinene co-treated with Ozone] affects the expression of and affects the oxidation of PHRF1 mRNA (PMID 32699268)
- [Air Pollutants results in increased abundance of [Acrolein co-treated with methacrylaldehyde co-treated with alpha-pinene co-treated with Ozone]] which affects the expression of and affects the oxidation of PHRF1 mRNA (PMID 32699268)
- [Acrolein co-treated with methacrylaldehyde co-treated with alpha-pinene co-treated with Ozone] results in increased oxidation of PIAS3 mRNA (PMID 32699268)
- [Air Pollutants results in increased abundance of [Acrolein co-treated with methacrylaldehyde co-treated with alpha-pinene co-treated with Ozone]] which results in increased oxidation of PIAS3 mRNA (PMID 32699268)
- [Acrolein co-treated with methacrylaldehyde co-treated with alpha-pinene co-treated with Ozone] results in increased oxidation of PIGC mRNA (PMID 32699268)
- [Air Pollutants results in increased abundance of [Acrolein co-treated with methacrylaldehyde co-treated with alpha-pinene co-treated with Ozone]] which results in increased oxidation of PIGC mRNA (PMID 32699268)
- [Acrolein co-treated with methacrylaldehyde co-treated with alpha-pinene co-treated with Ozone] results in decreased expression of and results in increased oxidation of PIGN mRNA (PMID 32699268)
- [Air Pollutants results in increased abundance of [Acrolein co-treated with methacrylaldehyde co-treated with alpha-pinene co-treated with Ozone]] which results in decreased expression of and results in increased oxidation of PIGN mRNA (PMID 32699268)
- [Acrolein co-treated with methacrylaldehyde co-treated with alpha-pinene co-treated with Ozone] results in increased expression of PIGU mRNA (PMID 32699268)
- [Air Pollutants results in increased abundance of [Acrolein co-treated with methacrylaldehyde co-treated with alpha-pinene co-treated with Ozone]] which results in increased expression of PIGU mRNA (PMID 32699268)
- [Acrolein co-treated with methacrylaldehyde co-treated with alpha-pinene co-treated with Ozone] results in increased oxidation of PIK3R2 mRNA (PMID 32699268)
- [Air Pollutants results in increased abundance of [Acrolein co-treated with methacrylaldehyde co-treated with alpha-pinene co-treated with Ozone]] which results in increased oxidation of PIK3R2 mRNA (PMID 32699268)
- [Acrolein co-treated with methacrylaldehyde co-treated with alpha-pinene co-treated with Ozone] results in increased expression of PILRB mRNA (PMID 32699268)
- [Air Pollutants results in increased abundance of [Acrolein co-treated with methacrylaldehyde co-treated with alpha-pinene co-treated with Ozone]] which results in increased expression of PILRB mRNA (PMID 32699268)
- [Acrolein co-treated with methacrylaldehyde co-treated with alpha-pinene co-treated with Ozone] results in increased oxidation of PIMREG mRNA (PMID 32699268)
- [Air Pollutants results in increased abundance of [Acrolein co-treated with methacrylaldehyde co-treated with alpha-pinene co-treated with Ozone]] which results in increased oxidation of PIMREG mRNA (PMID 32699268)
- [Acrolein co-treated with methacrylaldehyde co-treated with alpha-pinene co-treated with Ozone] results in increased oxidation of PIN1 mRNA (PMID 32699268)
- [Air Pollutants results in increased abundance of [Acrolein co-treated with methacrylaldehyde co-treated with alpha-pinene co-treated with Ozone]] which results in increased oxidation of PIN1 mRNA (PMID 32699268)
- [Acrolein co-treated with methacrylaldehyde co-treated with alpha-pinene co-treated with Ozone] results in increased oxidation of PIR mRNA (PMID 32699268)
- [Air Pollutants results in increased abundance of [Acrolein co-treated with methacrylaldehyde co-treated with alpha-pinene co-treated with Ozone]] which results in increased oxidation of PIR mRNA (PMID 32699268)
- [Acrolein co-treated with methacrylaldehyde co-treated with alpha-pinene co-treated with Ozone] results in increased oxidation of PITPNB mRNA (PMID 32699268)
- [Air Pollutants results in increased abundance of [Acrolein co-treated with methacrylaldehyde co-treated with alpha-pinene co-treated with Ozone]] which results in increased oxidation of PITPNB mRNA (PMID 32699268)
- [Acrolein co-treated with methacrylaldehyde co-treated with alpha-pinene co-treated with Ozone] results in increased expression of PITPNM1 mRNA (PMID 32699268)
- [Air Pollutants results in increased abundance of [Acrolein co-treated with methacrylaldehyde co-treated with alpha-pinene co-treated with Ozone]] which results in increased expression of PITPNM1 mRNA (PMID 32699268)
- [Acrolein co-treated with methacrylaldehyde co-treated with alpha-pinene co-treated with Ozone] results in increased oxidation of PKD2 mRNA (PMID 32699268)
- [Air Pollutants results in increased abundance of [Acrolein co-treated with methacrylaldehyde co-treated with alpha-pinene co-treated with Ozone]] which results in increased oxidation of PKD2 mRNA (PMID 32699268)
- [Acrolein co-treated with methacrylaldehyde co-treated with alpha-pinene co-treated with Ozone] results in increased expression of PKM mRNA (PMID 32699268)
- [Air Pollutants results in increased abundance of [Acrolein co-treated with methacrylaldehyde co-treated with alpha-pinene co-treated with Ozone]] which results in increased expression of PKM mRNA (PMID 32699268)
- [Acrolein co-treated with methacrylaldehyde co-treated with alpha-pinene co-treated with Ozone] results in increased expression of PKP4 mRNA (PMID 32699268)
- [Air Pollutants results in increased abundance of [Acrolein co-treated with methacrylaldehyde co-treated with alpha-pinene co-treated with Ozone]] which results in increased expression of PKP4 mRNA (PMID 32699268)
- [Acrolein co-treated with methacrylaldehyde co-treated with alpha-pinene co-treated with Ozone] results in increased oxidation of PLCB3 mRNA (PMID 32699268)
- [Air Pollutants results in increased abundance of [Acrolein co-treated with methacrylaldehyde co-treated with alpha-pinene co-treated with Ozone]] which results in increased oxidation of PLCB3 mRNA (PMID 32699268)
- [Acrolein co-treated with methacrylaldehyde co-treated with alpha-pinene co-treated with Ozone] results in decreased expression of PLEC mRNA (PMID 32699268)
- [Air Pollutants results in increased abundance of [Acrolein co-treated with methacrylaldehyde co-treated with alpha-pinene co-treated with Ozone]] which results in decreased expression of PLEC mRNA (PMID 32699268)
- [Acrolein co-treated with methacrylaldehyde co-treated with alpha-pinene co-treated with Ozone] results in increased expression of PLEKHG4 mRNA (PMID 32699268)
- [Air Pollutants results in increased abundance of [Acrolein co-treated with methacrylaldehyde co-treated with alpha-pinene co-treated with Ozone]] which results in increased expression of PLEKHG4 mRNA (PMID 32699268)
- [Acrolein co-treated with methacrylaldehyde co-treated with alpha-pinene co-treated with Ozone] results in decreased expression of and results in increased oxidation of PLEKHG5 mRNA (PMID 32699268)
- [Air Pollutants results in increased abundance of [Acrolein co-treated with methacrylaldehyde co-treated with alpha-pinene co-treated with Ozone]] which results in decreased expression of and results in increased oxidation of PLEKHG5 mRNA (PMID 32699268)
- [Acrolein co-treated with methacrylaldehyde co-treated with alpha-pinene co-treated with Ozone] results in increased oxidation of PLEKHJ1 mRNA (PMID 32699268)
- [Air Pollutants results in increased abundance of [Acrolein co-treated with methacrylaldehyde co-treated with alpha-pinene co-treated with Ozone]] which results in increased oxidation of PLEKHJ1 mRNA (PMID 32699268)
- [Acrolein co-treated with methacrylaldehyde co-treated with alpha-pinene co-treated with Ozone] results in increased oxidation of PLIN3 mRNA (PMID 32699268)
- [Air Pollutants results in increased abundance of [Acrolein co-treated with methacrylaldehyde co-treated with alpha-pinene co-treated with Ozone]] which results in increased oxidation of PLIN3 mRNA (PMID 32699268)
- [Acrolein co-treated with methacrylaldehyde co-treated with alpha-pinene co-treated with Ozone] results in increased oxidation of PLK1 mRNA (PMID 32699268)
- [Air Pollutants results in increased abundance of [Acrolein co-treated with methacrylaldehyde co-treated with alpha-pinene co-treated with Ozone]] which results in increased oxidation of PLK1 mRNA (PMID 32699268)
- [Acrolein co-treated with methacrylaldehyde co-treated with alpha-pinene co-treated with Ozone] results in increased oxidation of PLS1 mRNA (PMID 32699268)
- [Air Pollutants results in increased abundance of [Acrolein co-treated with methacrylaldehyde co-treated with alpha-pinene co-treated with Ozone]] which results in increased oxidation of PLS1 mRNA (PMID 32699268)
- [Acrolein co-treated with methacrylaldehyde co-treated with alpha-pinene co-treated with Ozone] results in increased oxidation of PLXNB2 mRNA (PMID 32699268)
- [Air Pollutants results in increased abundance of [Acrolein co-treated with methacrylaldehyde co-treated with alpha-pinene co-treated with Ozone]] which results in increased oxidation of PLXNB2 mRNA (PMID 32699268)
- [Acrolein co-treated with methacrylaldehyde co-treated with alpha-pinene co-treated with Ozone] results in decreased expression of PMAIP1 mRNA (PMID 32699268)
- [Air Pollutants results in increased abundance of [Acrolein co-treated with methacrylaldehyde co-treated with alpha-pinene co-treated with Ozone]] which results in decreased expression of PMAIP1 mRNA (PMID 32699268)
- [Acrolein co-treated with methacrylaldehyde co-treated with alpha-pinene co-treated with Ozone] results in increased oxidation of PML mRNA (PMID 32699268)
- [Air Pollutants results in increased abundance of [Acrolein co-treated with methacrylaldehyde co-treated with alpha-pinene co-treated with Ozone]] which results in increased oxidation of PML mRNA (PMID 32699268)
- [Acrolein co-treated with methacrylaldehyde co-treated with alpha-pinene co-treated with Ozone] results in increased expression of PMS1 mRNA (PMID 32699268)
- [Air Pollutants results in increased abundance of [Acrolein co-treated with methacrylaldehyde co-treated with alpha-pinene co-treated with Ozone]] which results in increased expression of PMS1 mRNA (PMID 32699268)
- [Acrolein co-treated with methacrylaldehyde co-treated with alpha-pinene co-treated with Ozone] results in increased oxidation of PMS2 mRNA (PMID 32699268)
- [Air Pollutants results in increased abundance of [Acrolein co-treated with methacrylaldehyde co-treated with alpha-pinene co-treated with Ozone]] which results in increased oxidation of PMS2 mRNA (PMID 32699268)
- [Acrolein co-treated with methacrylaldehyde co-treated with alpha-pinene co-treated with Ozone] results in increased oxidation of PNO1 mRNA (PMID 32699268)
- [Air Pollutants results in increased abundance of [Acrolein co-treated with methacrylaldehyde co-treated with alpha-pinene co-treated with Ozone]] which results in increased oxidation of PNO1 mRNA (PMID 32699268)
- [Acrolein co-treated with methacrylaldehyde co-treated with alpha-pinene co-treated with Ozone] results in decreased expression of PNP mRNA (PMID 32699268)
- [Air Pollutants results in increased abundance of [Acrolein co-treated with methacrylaldehyde co-treated with alpha-pinene co-treated with Ozone]] which results in decreased expression of PNP mRNA (PMID 32699268)
- [Acrolein co-treated with methacrylaldehyde co-treated with alpha-pinene co-treated with Ozone] results in increased expression of POGZ mRNA (PMID 32699268)
- [Air Pollutants results in increased abundance of [Acrolein co-treated with methacrylaldehyde co-treated with alpha-pinene co-treated with Ozone]] which results in increased expression of POGZ mRNA (PMID 32699268)
- [Acrolein co-treated with methacrylaldehyde co-treated with alpha-pinene co-treated with Ozone] results in increased expression of and results in increased oxidation of POLE mRNA (PMID 32699268)
- [Air Pollutants results in increased abundance of [Acrolein co-treated with methacrylaldehyde co-treated with alpha-pinene co-treated with Ozone]] which results in increased expression of and results in increased oxidation of POLE mRNA (PMID 32699268)
- [Acrolein co-treated with methacrylaldehyde co-treated with alpha-pinene co-treated with Ozone] results in increased oxidation of POLG mRNA (PMID 32699268)
- [Air Pollutants results in increased abundance of [Acrolein co-treated with methacrylaldehyde co-treated with alpha-pinene co-treated with Ozone]] which results in increased oxidation of POLG mRNA (PMID 32699268)
- [Acrolein co-treated with methacrylaldehyde co-treated with alpha-pinene co-treated with Ozone] results in increased oxidation of POLL mRNA (PMID 32699268)
- [Air Pollutants results in increased abundance of [Acrolein co-treated with methacrylaldehyde co-treated with alpha-pinene co-treated with Ozone]] which results in increased oxidation of POLL mRNA (PMID 32699268)
- [Acrolein co-treated with methacrylaldehyde co-treated with alpha-pinene co-treated with Ozone] results in decreased expression of POLM mRNA (PMID 32699268)
- [Air Pollutants results in increased abundance of [Acrolein co-treated with methacrylaldehyde co-treated with alpha-pinene co-treated with Ozone]] which results in decreased expression of POLM mRNA (PMID 32699268)
- [Acrolein co-treated with methacrylaldehyde co-treated with alpha-pinene co-treated with Ozone] results in increased oxidation of POLR1D mRNA (PMID 32699268)
- [Air Pollutants results in increased abundance of [Acrolein co-treated with methacrylaldehyde co-treated with alpha-pinene co-treated with Ozone]] which results in increased oxidation of POLR1D mRNA (PMID 32699268)
- [Acrolein co-treated with methacrylaldehyde co-treated with alpha-pinene co-treated with Ozone] results in increased oxidation of POLR3E mRNA (PMID 32699268)
- [Air Pollutants results in increased abundance of [Acrolein co-treated with methacrylaldehyde co-treated with alpha-pinene co-treated with Ozone]] which results in increased oxidation of POLR3E mRNA (PMID 32699268)
- [Acrolein co-treated with methacrylaldehyde co-treated with alpha-pinene co-treated with Ozone] affects the expression of POLR3H mRNA (PMID 32699268)
- [Air Pollutants results in increased abundance of [Acrolein co-treated with methacrylaldehyde co-treated with alpha-pinene co-treated with Ozone]] which affects the expression of POLR3H mRNA (PMID 32699268)
- [Acrolein co-treated with methacrylaldehyde co-treated with alpha-pinene co-treated with Ozone] results in increased oxidation of POLRMT mRNA (PMID 32699268)
- [Air Pollutants results in increased abundance of [Acrolein co-treated with methacrylaldehyde co-treated with alpha-pinene co-treated with Ozone]] which results in increased oxidation of POLRMT mRNA (PMID 32699268)
- [Acrolein co-treated with methacrylaldehyde co-treated with alpha-pinene co-treated with Ozone] results in decreased expression of POMK mRNA (PMID 32699268)
- [Air Pollutants results in increased abundance of [Acrolein co-treated with methacrylaldehyde co-treated with alpha-pinene co-treated with Ozone]] which results in decreased expression of POMK mRNA (PMID 32699268)
- [Acrolein co-treated with methacrylaldehyde co-treated with alpha-pinene co-treated with Ozone] results in decreased expression of and results in increased oxidation of POMT1 mRNA (PMID 32699268)
- [Air Pollutants results in increased abundance of [Acrolein co-treated with methacrylaldehyde co-treated with alpha-pinene co-treated with Ozone]] which results in decreased expression of and results in increased oxidation of POMT1 mRNA (PMID 32699268)
- [Acrolein co-treated with methacrylaldehyde co-treated with alpha-pinene co-treated with Ozone] results in increased oxidation of POP1 mRNA (PMID 32699268)
- [Air Pollutants results in increased abundance of [Acrolein co-treated with methacrylaldehyde co-treated with alpha-pinene co-treated with Ozone]] which results in increased oxidation of POP1 mRNA (PMID 32699268)
- [Acrolein co-treated with methacrylaldehyde co-treated with alpha-pinene co-treated with Ozone] results in increased oxidation of POR mRNA (PMID 32699268)
- [Air Pollutants results in increased abundance of [Acrolein co-treated with methacrylaldehyde co-treated with alpha-pinene co-treated with Ozone]] which results in increased oxidation of POR mRNA (PMID 32699268)
- [Acrolein co-treated with methacrylaldehyde co-treated with alpha-pinene co-treated with Ozone] results in decreased expression of and results in increased oxidation of POU2F1 mRNA (PMID 32699268)
- [Air Pollutants results in increased abundance of [Acrolein co-treated with methacrylaldehyde co-treated with alpha-pinene co-treated with Ozone]] which results in decreased expression of and results in increased oxidation of POU2F1 mRNA (PMID 32699268)
- [Acrolein co-treated with methacrylaldehyde co-treated with alpha-pinene co-treated with Ozone] results in decreased expression of and results in increased oxidation of PPARG mRNA (PMID 32699268)
- [Air Pollutants results in increased abundance of [Acrolein co-treated with methacrylaldehyde co-treated with alpha-pinene co-treated with Ozone]] which results in decreased expression of and results in increased oxidation of PPARG mRNA (PMID 32699268)
- [Acrolein co-treated with methacrylaldehyde co-treated with alpha-pinene co-treated with Ozone] results in increased oxidation of PPFIA1 mRNA (PMID 32699268)
- [Air Pollutants results in increased abundance of [Acrolein co-treated with methacrylaldehyde co-treated with alpha-pinene co-treated with Ozone]] which results in increased oxidation of PPFIA1 mRNA (PMID 32699268)
- [Acrolein co-treated with methacrylaldehyde co-treated with alpha-pinene co-treated with Ozone] results in decreased expression of PPFIBP1 mRNA (PMID 32699268)
- [Air Pollutants results in increased abundance of [Acrolein co-treated with methacrylaldehyde co-treated with alpha-pinene co-treated with Ozone]] which results in decreased expression of PPFIBP1 mRNA (PMID 32699268)
- [Acrolein co-treated with methacrylaldehyde co-treated with alpha-pinene co-treated with Ozone] results in increased oxidation of PPHLN1 mRNA (PMID 32699268)
- [Air Pollutants results in increased abundance of [Acrolein co-treated with methacrylaldehyde co-treated with alpha-pinene co-treated with Ozone]] which results in increased oxidation of PPHLN1 mRNA (PMID 32699268)
- [Acrolein co-treated with methacrylaldehyde co-treated with alpha-pinene co-treated with Ozone] results in increased oxidation of PPIL1 mRNA (PMID 32699268)
- [Air Pollutants results in increased abundance of [Acrolein co-treated with methacrylaldehyde co-treated with alpha-pinene co-treated with Ozone]] which results in increased oxidation of PPIL1 mRNA (PMID 32699268)
- [Acrolein co-treated with methacrylaldehyde co-treated with alpha-pinene co-treated with Ozone] results in increased expression of PPIL2 mRNA (PMID 32699268)
- [Air Pollutants results in increased abundance of [Acrolein co-treated with methacrylaldehyde co-treated with alpha-pinene co-treated with Ozone]] which results in increased expression of PPIL2 mRNA (PMID 32699268)
- [Acrolein co-treated with methacrylaldehyde co-treated with alpha-pinene co-treated with Ozone] results in decreased expression of and results in increased oxidation of PPIP5K1 mRNA (PMID 32699268)
- [Air Pollutants results in increased abundance of [Acrolein co-treated with methacrylaldehyde co-treated with alpha-pinene co-treated with Ozone]] which results in decreased expression of and results in increased oxidation of PPIP5K1 mRNA (PMID 32699268)
- [Acrolein co-treated with methacrylaldehyde co-treated with alpha-pinene co-treated with Ozone] results in increased oxidation of PPL mRNA (PMID 32699268)
- [Air Pollutants results in increased abundance of [Acrolein co-treated with methacrylaldehyde co-treated with alpha-pinene co-treated with Ozone]] which results in increased oxidation of PPL mRNA (PMID 32699268)
- [Acrolein co-treated with methacrylaldehyde co-treated with alpha-pinene co-treated with Ozone] results in increased oxidation of PPM1B mRNA (PMID 32699268)
- [Air Pollutants results in increased abundance of [Acrolein co-treated with methacrylaldehyde co-treated with alpha-pinene co-treated with Ozone]] which results in increased oxidation of PPM1B mRNA (PMID 32699268)
- [Acrolein co-treated with methacrylaldehyde co-treated with alpha-pinene co-treated with Ozone] results in increased oxidation of PPP1R16A mRNA (PMID 32699268)
- [Air Pollutants results in increased abundance of [Acrolein co-treated with methacrylaldehyde co-treated with alpha-pinene co-treated with Ozone]] which results in increased oxidation of PPP1R16A mRNA (PMID 32699268)
- [Acrolein co-treated with methacrylaldehyde co-treated with alpha-pinene co-treated with Ozone] results in increased expression of PPP1R9A mRNA (PMID 32699268)
- [Air Pollutants results in increased abundance of [Acrolein co-treated with methacrylaldehyde co-treated with alpha-pinene co-treated with Ozone]] which results in increased expression of PPP1R9A mRNA (PMID 32699268)
- [Acrolein co-treated with methacrylaldehyde co-treated with alpha-pinene co-treated with Ozone] results in increased oxidation of PPP3CA mRNA (PMID 32699268)
- [Air Pollutants results in increased abundance of [Acrolein co-treated with methacrylaldehyde co-treated with alpha-pinene co-treated with Ozone]] which results in increased oxidation of PPP3CA mRNA (PMID 32699268)
- [Acrolein co-treated with methacrylaldehyde co-treated with alpha-pinene co-treated with Ozone] results in increased expression of PPP4C mRNA (PMID 32699268)
- [Air Pollutants results in increased abundance of [Acrolein co-treated with methacrylaldehyde co-treated with alpha-pinene co-treated with Ozone]] which results in increased expression of PPP4C mRNA (PMID 32699268)
- [Acrolein co-treated with methacrylaldehyde co-treated with alpha-pinene co-treated with Ozone] results in increased oxidation of PPP4R1 mRNA (PMID 32699268)
- [Air Pollutants results in increased abundance of [Acrolein co-treated with methacrylaldehyde co-treated with alpha-pinene co-treated with Ozone]] which results in increased oxidation of PPP4R1 mRNA (PMID 32699268)
- [Acrolein co-treated with methacrylaldehyde co-treated with alpha-pinene co-treated with Ozone] results in increased oxidation of PPP4R3B mRNA (PMID 32699268)
- [Air Pollutants results in increased abundance of [Acrolein co-treated with methacrylaldehyde co-treated with alpha-pinene co-treated with Ozone]] which results in increased oxidation of PPP4R3B mRNA (PMID 32699268)
- [Acrolein co-treated with methacrylaldehyde co-treated with alpha-pinene co-treated with Ozone] results in increased oxidation of PPP6R1 mRNA (PMID 32699268)
- [Air Pollutants results in increased abundance of [Acrolein co-treated with methacrylaldehyde co-treated with alpha-pinene co-treated with Ozone]] which results in increased oxidation of PPP6R1 mRNA (PMID 32699268)
- [Acrolein co-treated with methacrylaldehyde co-treated with alpha-pinene co-treated with Ozone] results in increased oxidation of PPP6R3 mRNA (PMID 32699268)
- [Air Pollutants results in increased abundance of [Acrolein co-treated with methacrylaldehyde co-treated with alpha-pinene co-treated with Ozone]] which results in increased oxidation of PPP6R3 mRNA (PMID 32699268)
- [Acrolein co-treated with methacrylaldehyde co-treated with alpha-pinene co-treated with Ozone] results in decreased expression of and results in increased oxidation of PPT1 mRNA (PMID 32699268)
- [Air Pollutants results in increased abundance of [Acrolein co-treated with methacrylaldehyde co-treated with alpha-pinene co-treated with Ozone]] which results in decreased expression of and results in increased oxidation of PPT1 mRNA (PMID 32699268)
- [Acrolein co-treated with methacrylaldehyde co-treated with alpha-pinene co-treated with Ozone] results in increased expression of PRDM15 mRNA (PMID 32699268)
- [Air Pollutants results in increased abundance of [Acrolein co-treated with methacrylaldehyde co-treated with alpha-pinene co-treated with Ozone]] which results in increased expression of PRDM15 mRNA (PMID 32699268)
- [Acrolein co-treated with methacrylaldehyde co-treated with alpha-pinene co-treated with Ozone] results in increased expression of PRDM2 mRNA (PMID 32699268)
